Left side:
- an N(4)-{alpha-Neu5Ac-(2->6)-beta-D-Gal-(1->4)-beta-D-GlcNAc-(1->2)-alpha-D-Man-(1->3)-[alpha-Neu5Ac-(2->3)-beta-D-Gal-(1->4)-6-O-sulfo-beta-D-GlcNAc-(1->3)-beta-D-Gal-(1->4)-beta-D-GlcNAc-(1->3)-beta-D-Gal-(1->4)-beta-D-GlcNAc-(1->2)-alpha-D-Man-(1->6)]-beta-D-Man-(1->4)-beta-D-GlcNAc-(1->4)-beta-D-GlcNAc}-L-asparaginyl-[protein]: GENERIC:20036; reactive part an N(4)-{alpha-Neu5Ac-(2->6)-beta-D-Gal-(1->4)-beta-D-GlcNAc-(1->2)-alpha-D-Man-(1->3)-[alpha-Neu5Ac-(2->3)-beta-D-Gal-(1->4)-6-O-sulfo-beta-D-GlcNAc-(1->3)-beta-D-Gal-(1->4)-beta-D-GlcNAc-(1->3)-beta-D-Gal-(1->4)-beta-D-GlcNAc-(1->2)-alpha-D-Man-(1->6)]-beta-D-Man-(1->4)-beta-D-GlcNAc-(1->4)-beta-D-GlcNAc}-L-Asn residue (CHEBI:232691)
- 3'-phosphoadenylyl sulfate [3'-phosphonato-5'-adenylyl sulfate(4−)]: CHEBI:58339; formula C10H11N5O13P2S, charge -4; SMILES Nc1ncnc2c1ncn2[C@@H]1O[C@H](COP(=O)([O-])OS(=O)(=O)[O-])[C@@H](OP(=O)([O-])[O-])[C@H]1O
Right side:
- an N(4)-{alpha-Neu5Ac-(2->6)-beta-D-Gal-(1->4)-beta-D-GlcNAc-(1->2)-alpha-D-Man-(1->3)-[alpha-Neu5Ac-(2->3)-6-O-sulfo-beta-D-Gal-(1->4)-6-O-sulfo-beta-D-GlcNAc-(1->3)-beta-D-Gal-(1->4)-beta-D-GlcNAc-(1->3)-beta-D-Gal-(1->4)-beta-D-GlcNAc-(1->2)-alpha-D-Man-(1->6)]-beta-D-Man-(1->4)-beta-D-GlcNAc-(1->4)-beta-D-GlcNAc}-L-asparaginyl-[protein]: GENERIC:20035; reactive part an N(4)-{alpha-Neu5Ac-(2->6)-beta-D-Gal-(1->4)-beta-D-GlcNAc-(1->2)-alpha-D-Man-(1->3)-[alpha-Neu5Ac-(2->3)-6-O-sulfo-beta-D-Gal-(1->4)-6-O-sulfo-beta-D-GlcNAc-(1->3)-beta-D-Gal-(1->4)-beta-D-GlcNAc-(1->3)-beta-D-Gal-(1->4)-beta-D-GlcNAc-(1->2)-alpha-D-Man-(1->6)]-beta-D-Man-(1->4)-beta-D-GlcNAc-(1->4)-beta-D-GlcNAc}-L-Asn residue (CHEBI:232692)
- adenosine 3',5'-bisphosphate [adenosine 3',5'-bismonophosphate(4−)]: CHEBI:58343; formula C10H11N5O10P2, charge -4; SMILES Nc1ncnc2c1ncn2[C@@H]1O[C@H](COP(=O)([O-])[O-])[C@@H](OP(=O)([O-])[O-])[C@H]1O
- H(+) [hydron]: CHEBI:15378; formula H, charge 1; SMILES [H+]
Reaction SMILES (left to right): *N[C@@H](CC(=O)N[C@@H]1O[C@H](CO)[C@@H](O[C@@H]2O[C@H](CO)[C@@H](O[C@@H]3O[C@H](CO[C@H]4O[C@H](CO)[C@@H](O)[C@H](O)[C@@H]4O[C@@H]4O[C@H](CO)[C@@H](O[C@@H]5O[C@H](CO)[C@H](O)[C@H](O[C@@H]6O[C@H](CO)[C@@H](O[C@@H]7O[C@H](CO)[C@H](O)[C@H](O[C@@H]8O[C@H](COS(=O)(=O)[O-])[C@@H](O[C@@H]9O[C@H](CO)[C@H](O)[C@H](O[C@]%10(C(=O)[O-])C[C@H](O)[C@@H](NC(C)=O)[C@]([H])([C@H](O)[C@H](O)CO)O%10)[C@H]9O)[C@H](O)[C@H]8NC(C)=O)[C@H]7O)[C@H](O)[C@H]6NC(C)=O)[C@H]5O)[C@H](O)[C@H]4NC(C)=O)[C@@H](O)[C@H](O[C@H]4O[C@H](CO)[C@@H](O)[C@H](O)[C@@H]4O[C@@H]4O[C@H](CO)[C@@H](O[C@@H]5O[C@H](CO[C@]6(C(=O)[O-])C[C@H](O)[C@@H](NC(C)=O)[C@]([H])([C@H](O)[C@H](O)CO)O6)[C@H](O)[C@H](O)[C@H]5O)[C@H](O)[C@H]4NC(C)=O)[C@@H]3O)[C@H](O)[C@H]2NC(C)=O)[C@H](O)[C@H]1NC(C)=O)C(*)=O.NC1=NC=NC2=C1N=CN2[C@@H]1O[C@H](COP(=O)([O-])OS(=O)(=O)[O-])[C@@H](OP(=O)([O-])[O-])[C@H]1O>>*N[C@@H](CC(=O)N[C@@H]1O[C@H](CO)[C@@H](O[C@@H]2O[C@H](CO)[C@@H](O[C@@H]3O[C@H](CO[C@H]4O[C@H](CO)[C@@H](O)[C@H](O)[C@@H]4O[C@@H]4O[C@H](CO)[C@@H](O[C@@H]5O[C@H](CO)[C@H](O)[C@H](O[C@@H]6O[C@H](CO)[C@@H](O[C@@H]7O[C@H](CO)[C@H](O)[C@H](O[C@@H]8O[C@H](COS(=O)(=O)[O-])[C@@H](O[C@@H]9O[C@H](COS(=O)(=O)[O-])[C@H](O)[C@H](O[C@]%10(C(=O)[O-])C[C@H](O)[C@@H](NC(C)=O)[C@]([H])([C@H](O)[C@H](O)CO)O%10)[C@H]9O)[C@H](O)[C@H]8NC(C)=O)[C@H]7O)[C@H](O)[C@H]6NC(C)=O)[C@H]5O)[C@H](O)[C@H]4NC(C)=O)[C@@H](O)[C@H](O[C@H]4O[C@H](CO)[C@@H](O)[C@H](O)[C@@H]4O[C@@H]4O[C@H](CO)[C@@H](O[C@@H]5O[C@H](CO[C@]6(C(=O)[O-])C[C@H](O)[C@@H](NC(C)=O)[C@]([H])([C@H](O)[C@H](O)CO)O6)[C@H](O)[C@H](O)[C@H]5O)[C@H](O)[C@H]4NC(C)=O)[C@@H]3O)[C@H](O)[C@H]2NC(C)=O)[C@H](O)[C@H]1NC(C)=O)C(*)=O.NC1=NC=NC2=C1N=CN2[C@@H]1O[C@H](COP(=O)([O-])[O-])[C@@H](OP(=O)([O-])[O-])[C@H]1O.[H+]
Status: approved, chemically balanced.

Literature: PMID:38034954

These participants make up RHEA:82991: an N(4)-{alpha-Neu5Ac-(2->6)-beta-D-Gal-(1->4)-beta-D-GlcNAc-(1->2)-alpha-D-Man-(1->3)-[alpha-Neu5Ac-(2->3)-beta-D-Gal-(1->4)-6-O-sulfo-beta-D-GlcNAc-(1->3)-beta-D-Gal-(1->4)-beta-D-GlcNAc-(1->3)-beta-D-Gal-(1->4)-beta-D-GlcNAc-(1->2)-alpha-D-Man-(1->6)]-beta-D-Man-(1->4)-beta-D-GlcNAc-(1->4)-beta-D-GlcNAc}-L-asparaginyl-[protein] + 3'-phosphoadenylyl sulfate = an N(4)-{alpha-Neu5Ac-(2->6)-beta-D-Gal-(1->4)-beta-D-GlcNAc-(1->2)-alpha-D-Man-(1->3)-[alpha-Neu5Ac-(2->3)-6-O-sulfo-beta-D-Gal-(1->4)-6-O-sulfo-beta-D-GlcNAc-(1->3)-beta-D-Gal-(1->4)-beta-D-GlcNAc-(1->3)-beta-D-Gal-(1->4)-beta-D-GlcNAc-(1->2)-alpha-D-Man-(1->6)]-beta-D-Man-(1->4)-beta-D-GlcNAc-(1->4)-beta-D-GlcNAc}-L-asparaginyl-[protein] + adenosine 3',5'-bisphosphate + H(+)
Specific form of: an alpha-Neu5Ac-(2->3)-beta-D-Gal-(1->4)-6-O-sulfo-beta-D-GlcNAc-(1->3)-beta-D-Gal-(1->4)-beta-D-GlcNAc-(1->3)-beta-D-Gal-(1->4)-beta-D-GlcNAc derivative + 3'-phosphoadenylyl sulfate = an alpha-Neu5Ac-(2->3)-6-O-sulfo-beta-D-Gal-(1->4)-6-O-sulfo-beta-D-GlcNAc-(1->3)-beta-D-Gal-(1->4)-beta-D-GlcNAc-(1->3)-beta-D-Gal-(1->4)-beta-D-GlcNAc derivative + adenosine 3',5'-bisphosphate + H(+) (RHEA:82963)
